Organism: Homo sapiens
Source: DisGeNet, disease

Members (11):
1. BCL11A, CNTNAP2, DPYD, ERF, FOXP2, GRIN2A, KCNA2, NRXN1, PTEN, SETBP1, SHANK3

Category: Language Delay